Organism: Salmonella paratyphi A (strain ATCC 9150 / SARB42)

Sub-pathway: 4-aminobutanal from putrescine (transaminase route)
Step 1 of 1: Putrescine aminotransferase, gene patA (SPA3086), UniProt Q5PC95, EC 2.6.1.82, 2.6.1.29
  an alkane-alpha,omega-diamine + 2-oxoglutarate => an omega-aminoaldehyde + L-glutamate [RHEA:18217]
  putrescine + 2-oxoglutarate => 1-pyrroline + L-glutamate + H2O [RHEA:12268]
  cadaverine + 2-oxoglutarate => 5-aminopentanal + L-glutamate [RHEA:61624]
  Cofactors: pyridoxal 5'-phosphate
  Function: Catalyzes the aminotransferase reaction from putrescine to 2-oxoglutarate, leading to glutamate and 4-aminobutanal, which spontaneously cyclizes to form 1-pyrroline. This is the first step in one of two pathways for putrescine degradation, where putrescine is converted into 4-aminobutanoate (gamma-aminobutyrate or GABA) via 4-aminobutanal. Also functions as a cadaverine transaminase in a a L-lysine degradation pathway to succinate that proceeds via cadaverine, glutarate and L-2-hydroxyglutarate.
  Evidence for the pathway: by sequence model

Sub-pathway: 4-aminobutanoate from 4-aminobutanal
Step 1 of 1: Gamma-aminobutyraldehyde dehydrogenase, gene patD (SPA1271), UniProt Q5PHV8, EC 1.2.1.19, 1.2.1.-
  4-aminobutanal + NAD(+) + H2O => 4-aminobutanoate + NADH + 2 H(+) [RHEA:19105]
  5-aminopentanal + NAD(+) + H2O => 5-aminopentanoate + NADH + 2 H(+) [RHEA:61632]
  Function: Catalyzes the oxidation 4-aminobutanal (gamma-aminobutyraldehyde) to 4-aminobutanoate (gamma-aminobutyrate or GABA). This is the second step in one of two pathways for putrescine degradation, where putrescine is converted into 4-aminobutanoate via 4-aminobutanal. Also functions as a 5-aminopentanal dehydrogenase in a a L-lysine degradation pathway to succinate that proceeds via cadaverine, glutarate and L-2-hydroxyglutarate.
  Evidence for the pathway: by sequence model

Pathway: putrescine degradation (amine and polyamine degradation) in Salmonella paratyphi A (strain ATCC 9150 / SARB42).
